Commonly mutated pathways in glioblastoma
Insights Gained from Modeling High-Grade Glioma in the Mouse. Sherri L. Rankin, et al. Neuropathol Appl Neurobiol. ;38(3):254-270. PMC3312987, F2

Commonly mutated pathways in glioblastoma. Large-scale integrated genomic analyses of human glioblastoma showed that virtually every tumor harbored mutations in genes encoding components of the RTK/RAS/PI3K, p53, and RB signaling pathways. The RTK/RAS/PI3K pathway transduces extracellular growth factor signals into cellular responses of growth, proliferation and survival. Binding of growth factors to the extracellular domain of receptor tyrosine kinases (RTKs) induces RTK dimerization and autophosphorylation, leading to downstream activation of the small G-protein RAS by promoting exchange of GDP for GTP (depicted by color change from white to pink), and recruitment and activation of PI3K. PI3K is a lipid kinase that phosphorylates PIP2 to generate PIP3. A cascade of effectors are activated downstream of elevated PIP3 levels, with activation of the serine/threonine kinase AKT as one of the most well-characterized components of PI3K signaling. PTEN is a lipid phosphatase that directly reverses the effects of PI3K, thus negatively regulating the pathway. RAS activity is negatively regulated by GTPase Activating Proteins (GAPs) including NF1, which facilitate the hydrolysis of RAS-GTP to RAS-GDP. In HGG, aberrant activation of the RTK/RAS/PI3K pathway is most commonly caused by amplification, overexpression or constitutive activation of RTKs, activating mutations in PI3K or its regulatory subunits, and loss of function mutations in PTEN and NF1.The CDKN2A locus encodes for two separate tumor suppressor proteins, INK4A and ARF, which negatively regulate two separate signaling cascades. In response to mitogenic signals, the family of Cyclin D proteins binds to CKD4 or CDK6 and phosphorylate RB, driving the transition from the G1 phase to the S phase of the cell cycle. INK4A is a tumor suppressor that binds to and inhibits Cyclin D/CDK4/6 complexes, thus inhibiting cell cycle progression. ARF binds to HDM2 and inhibits its E3 ubiquitinase activities, resulting in p53 stabilization. p53 is a tumor suppressor involved in maintenance of genomic stability, cell cycle checkpoints, senescence and cell death. In HGG, frequent loss of function mutations occur in the tumor suppressors p53, ARF, INK4A and at lower frequency, RB. The pathways may also be disrupted by amplification of Cyclin D, CDK4 or 6, or HDM2, resulting in misregulation of cell cycle progression, apoptosis and senescence programs.

Text mining of the figure suggests these Homo sapiens genes: PTEN, NF1, CDK6, CDK4
